Curated lipid reactions of one Homo sapiens enzyme (SwissLipids):

- 1,2-diacyl-sn-glycero-3-phospho-1D-myo-inositol => 1,2-diacyl-sn-glycero-3-phospho-1D-myo-inositol [RHEA:38692]
- 1 1,2-diacyl-sn-glycero-3-phosphate => 1 1,2-diacyl-sn-glycero-3-phosphate [RHEA:36436]

This is PITPNC1 (Cytoplasmic phosphatidylinositol transfer protein 1, Q9UKF7), Homo sapiens.